FUNDC1 (Homo sapiens): relations recorded in Comparative Toxicogenomics Database
Gene-to-gene relations here were derived automatically, often by joining two papers through a shared chemical. They need not mean that one gene acts on the other.

FUNDC1 changes the state of CASP3 [PMID 32001317]; MAP1LC3B [PMID 36070022].
FUNDC1 has its expression controlled by CSNK2A1 [PMID 37156403].
FUNDC1 has its state changed by AQP7 [PMID 11972053, 32406909]; AQP9 [PMID 11972053, 19341753, 32406909]; AS3MT [PMID 28537708, 32406909]; CTSL [PMID 23968587, 32406909]; GSTO1 [PMID 16930657, 32406909]; PNP [PMID 12928150, 19248796, 32406909]; SLCO1B1 [PMID 16479312, 32406909].
FUNDC1 is affected by (+)-catechin [PMID 24763279]; 2,3,7,8-tetrachlorodibenzodioxine [PMID 17101203, 19465110, 33387578]; Delta(9)-tetrahydrocannabinol [PMID 32103029]; FR900359 [PMID 37730182]; Lactic Acid [PMID 30851411]; N-benzyloxycarbonyl-L-leucyl-L-leucyl-L-leucinal [PMID 32001317, 37156403]; arsenite(3-) [PMID 32406909]; benzo[a]pyrene [PMID 27901495]; berberine [PMID 36070022]; chloroquine [PMID 32001317, 37156403]; cisplatin [PMID 36070022]; cyclosporin A [PMID 20106945]; dicrotophos [PMID 28302478]; doxorubicin [PMID 29803840]; paracetamol [PMID 21420995, 33387578]; rotenone [PMID 32001317, 37156403]; temozolomide [PMID 31758290]; valproic acid [PMID 29154799].
FUNDC1 is in a complex with G3BP1.